Organism: Homo sapiens
Source: Vesiclepedia, tissue

Members (3):
1. FLOT2, HSPA4, TFRC

Category: Myeloid leukemia cells